Relations of Homo sapiens CCDC17 in Comparative Toxicogenomics Database, through Pathway Commons

CCDC17 is affected by Aflatoxin B2 alpha [PMID 30157460]; aflatoxin B1 [PMID 21641981, 28458013, 30157460, 33354967]; amiodarone [PMID 19774075]; aristolochic acid A [PMID 33212167]; atrazine [PMID 22378314]; benzo[a]pyrene [PMID 27901495, 30157460]; benzo[e]pyrene [PMID 30157460]; clothianidin [PMID 29044138]; methapyrilene [PMID 30157460]; ozone [PMID 35430440]; pentanal [PMID 26079696]; permethrin [PMID 37047231]; quercetin [PMID 21632981]; testosterone [PMID 33359661]; tris(2-butoxyethyl) phosphate [PMID 29024780]; urethane [PMID 28818685].